cc2d2a (ZFIN:ZDB-GENE-030131-2291)
GO-CAM causal activity model. Organism: Danio rerio.

Annotated activities:
- cc2d2a acts causally upstream of or within photoreceptor cell outer segment organization [PMID 26485645]
Other statements:
- cc2d2a (located in photoreceptor connecting cilium) [PMID 26485645]